Pathway figure: Manual layout of Type II interferon signalling (IFNG) taken from the integrated pathway diagram (Figure 2)
Paper: A logic-based diagram of signalling pathways central to macrophage activation. Sobia Raza, et al. BMC Syst Biol. 2008;2:36-36. PMC2383880, Figure 1
Possible Homo sapiens genes, matched automatically to the figure's text: IFNG, GAS1, IL18, PRKCD

Caption: Manual layout of Type II interferon signalling (IFNG) taken from the integrated pathway diagram (Figure 2). The pathway is arranged to flow from left to right. Components are coloured according to type (protein, complex or gene) and arranged within the sub-cellular compartments in which they are active. This pathway is initiated by IFNG binding to its receptor and a subsequent phosphorylation cascade involving a number of the JAK and STAT family of proteins. Several transcriptionally active complexes are formed (STAT1 homodimer, ISGF3 complex, STAT1:STAT1:IRF9 complex) and the pathway culminates with the transcriptional activation of target genes.
